lgi1b (ZFIN:ZDB-GENE-060217-1)
Organism: Danio rerio
Type: Gene Ontology causal activity model

Annotated activities:
- lgi1b acts causally upstream of or within brain morphogenesis [PMID 22053218]
- lgi1b acts causally upstream of or within myelination [PMID 24715463]